SEH1L (Homo sapiens): relations recorded in Comparative Toxicogenomics Database
This database curates links between chemicals and genes. Its gene-to-gene pairs are inferred by rule, often only because both genes are linked to the same chemical, so the cited papers may not show a direct effect.

SEH1L is affected by (+)-catechin [PMID 24763279]; 17beta-estradiol [PMID 31614463]; 2,4,6-tribromophenol [PMID 31675489]; 4,4'-sulfonyldiphenol [PMID 31601247]; FR900359 [PMID 37730182]; Lactic Acid [PMID 30851411]; N(alpha)-methyl-L-tryptophan [PMID 31054353]; Resveratrol [PMID 23557933]; acrolein [PMID 32699268]; all-trans-retinoic acid [PMID 21934132, 33167477]; alpha-pinene [PMID 32699268]; aristolochic acid A [PMID 33212167]; bisphenol A [PMID 29275510, 31601247, 33221593]; cisplatin [PMID 27594783]; cobalt dichloride [PMID 19320972, 19376846]; copper(II) sulfate [PMID 19549813]; ethyl methanesulfonate [PMID 23649840]; formaldehyde [PMID 23649840]; hydrogen peroxide [PMID 20044591]; ivermectin [PMID 32959892]; menadione [PMID 20044591]; methyl methanesulfonate [PMID 23649840]; methylmercury chloride [PMID 28001369]; nickel atom [PMID 23195993, 24768652, 25583101]; ozone [PMID 32699268].
SEH1L is affected by paracetamol [PMID 21420995]; progesterone [PMID 18037150]; ribonucleotide; sodium arsenite [PMID 33939924]; sunitinib [PMID 31533062]; valproic acid [PMID 19136453, 21427059, 23179753, 25979313, 27188386, 29154799]; volatile organic compound [PMID 32699268].
SEH1L is in a complex with CAPRIN1.